linalool
Pelophylax nigromaculatus, Comparative Toxicogenomics Database, MeSH C018584

Effects on cell and tissue processes:
- linalool results in decreased positive regulation of neuronal action potential, in Sciatic Nerve (PMID 26038703)
